soybean saponin I biosynthesis

Source: MetaCyc pathway diagram

Processes:
1. (3S)-2,3-epoxy-2,3-dihydrosqualene => β-amyrin
   catalysed by: RsM1; friedelin synthase; β-amyrin synthase; bAS1; α-amyrin synthase / β-amyrin synthase; δ-amyrin synthase; glutinol synthase; taraxerol synthase; RsM2; α/β-amyrin synthase; triterpene synthase; lupeol/lupan-3β,20-diol synthase
2. O2 + H+ + NADPH + β-amyrin => NADP+ + sophoradiol + H2O
3. sophoradiol + A(H2) + O2 => soyasapogenol B + H2O + A
   catalysed by: β-amyrin 24-hydroxylase
4. O2 + β-amyrin + A(H2) => H2O + A + 24-hydroxy-β-amyrin
   catalysed by: β-amyrin 24-hydroxylase
5. 24-hydroxy-β-amyrin + O2 + H+ + NADPH => soyasapogenol B + H2O + NADP+
6. soyasapogenol B + UDP-α-D-glucuronate => UDP + H+ + soyasapogenol B-3-O-β-glucuronide
   catalysed by: soyasapogenol glucuronosyltransferase (inhibited by Mg2+)
7. UDP-α-D-galactose + soyasapogenol B-3-O-β-glucuronide => soyasaponin III + H+ + UDP
   catalysed by: soyasapogenol B glucuronide galactosyltransferase
8. UDP-β-L-rhamnose + soyasaponin III => soyasaponin I + UDP + H+
   catalysed by: soyasaponin III rhamnosyltransferase

Identifier: PWY-5203
